MNXR97026: L-cysteine export via ABC system (cytoplasm to periplasm)

Reaction: H(+) [side 1] + ADP [side 1] + L-cysteine [side 2] + phosphate [side 1] = ATP [side 1] + L-cysteine [side 1] + H2O [side 1]
Mass and charge balanced. Transport between compartments.
EC numbers: 3.6.3.21 (Transferred entry: 7.4.2.1); 7.4.2

The same reaction in each source database:
- BiGG CYSabc2pp (L-cysteine export via ABC system (cytoplasm to periplasm)): ADP C10H12N5O10P2 [cytosol] + H+ [cytosol] + Phosphate [cytosol] + L-Cysteine [periplasm] = ATP C10H12N5O13P3 [cytosol] + L-Cysteine [cytosol] + H2O H2O [cytosol]
- MetaCyc RXN0-3: ATP [inside] + L-cysteine [inside] + H2O [inside] => ADP [inside] + L-cysteine [outside] + phosphate [inside] + H+ [inside]
- ModelSEED rxn08280 (RXN0-3.cp; L-cysteine export via ABC system): H2O [inside] + ATP [inside] + L-Cysteine [inside] = ADP [inside] + Phosphate [inside] + H+ [inside] + L-Cysteine [outside]
- ModelSEED rxn30473 (L-cysteine export via ABC system; CYSabc2; RXN0-3.cp): H2O [inside] + ATP [inside] + L-Cysteine [inside] = ADP [inside] + Phosphate [inside] + H+ [inside] + L-Cysteine [outside]
